TMEM171 (Homo sapiens): relations recorded in Comparative Toxicogenomics Database
This database curates links between chemicals and genes. Its gene-to-gene pairs are inferred by rule, often only because both genes are linked to the same chemical, so the cited papers may not show a direct effect.

TMEM171 changes the state of CASP1 [PMID 18403674, 18604214, 23263486]; CCL2 [PMID 19158351, 23263486]; IL1B [PMID 18403674, 18604214, 21051542, 23263486, 36850003]; IL1RN [PMID 23263486, 36850003]; IL6 [PMID 23263486, 36850003]; PARP1 [PMID 23263486, 31152818]; PYCARD [PMID 23263486, 29960001]; TGFB1 [PMID 23263486, 27542954].
TMEM171 controls production of 7,9-dihydro-1H-purine-2,6,8(3H)-trione [PMID 23263486].
TMEM171 has its expression controlled by INS [PMID 28628672].
TMEM171 is affected by (-)-epigallocatechin 3-gallate [PMID 22079256]; 17beta-estradiol [PMID 31614463]; 2-palmitoylglycerol [PMID 37199045]; 3-isobutyl-1-methyl-7H-xanthine [PMID 28628672]; N(alpha)-methyl-L-tryptophan [PMID 31054353]; Rosiglitazone [PMID 25572481]; S-(1,2-dichlorovinyl)-L-cysteine [PMID 35811015]; aflatoxin B1 [PMID 22100608, 27153756]; aristolochic acid A [PMID 33212167]; benzo[a]pyrene [PMID 27901495, 32234424]; bisphenol F [PMID 28628672]; butanal [PMID 26079696]; cadmium atom [PMID 35301059]; chromium(6+) [PMID 30690063]; copper(II) oxide [PMID 22077320]; dexamethasone [PMID 28628672]; dioxygen [PMID 26516004]; fonofos [PMID 22847954]; indometacin [PMID 28628672]; lipopolysaccharide [PMID 35811015]; nickel sulfate [PMID 22714537]; parathion [PMID 22847954]; pentanal [PMID 26079696]; perfluorononanoic acid [PMID 32588087]; potassium chromate [PMID 22079256, 22714537].
TMEM171 is affected by silicon dioxide [PMID 25895662]; sodium arsenite [PMID 22714537]; temozolomide [PMID 31758290]; terbufos [PMID 22847954]; valproic acid [PMID 25979313]; zoledronic acid [PMID 24714768].